Cytotoxic Brain Edema
Organism: Homo sapiens
Source: DisGeNet, disease

Members (7):
MMP9, MYL9, MYLK, NOS2, PLAU, S100B, TNF